Relations of Homo sapiens MTHFD1L in PathBank, through Pathway Commons
Pathway Commons derived these pairs by rule from the database's reactions. Any PMIDs belong to those reactions, and may not test the pair.

MTHFD1L catalyses a step that follows the step catalysed by ATIC [PMID 9378707, 16171773]; CYP19A1 [PMID 4370479, 16171773]; GART [PMID 12450384, 16171773].
MTHFD1L catalyses a step that precedes the step catalysed by ATIC [PMID 9378707, 16171773]; GART [PMID 12450384, 16171773].